Automatic matches of the figure's words to Homo sapiens gene names (unchecked): TNFSF10, HIF1A, CASP1, CASP2, CASP4, CASP5, CASP6, CASP8, CASP9, CASP10, CASP12, CASP14, CASP3, CASP7, TNFRSF10C, DICER1, TNFRSF10B

Caption: Proposed signaling pathway underlying the effect of HIF-1α-mediated TRAIL-induced neuronal apoptosis after TBI. Microglia increased TRAIL expression after TBI, which activated neuronal DR5 receptor and initiated caspase cascade to apoptosis. Meanwhile, TBI also upregulated HIF-1α expression and further inhibited DcR1 expression. This indirectly increased DR5 function by dismissing the competitive effect of DcR1 to DR5 and then promoted TRAIL-induced neuronal apoptosis.
Paper: HIF-1α Mediates TRAIL-Induced Neuronal Apoptosis via Regulating DcR1 Expression Following Traumatic Brain Injury. Yuanjian Fang, et al. Front Cell Neurosci. 2020;14:192. PMC7416670, F7
Pathway figure: Proposed signaling pathway underlying the effect of HIF-1Alpha-mediated TRAIL-induced neuronal apoptosis after TBI
